Peroxiredoxins
Signalling relations curated in SPIKE. Organism: Homo sapiens.
Peroxiredoxins (Prxs) are a novel group of peroxidases containing high antioxidant efficiency. The mammalian Prx family has six distinct members (Prx I-VI) in various
subcellular locations

Family with members: PRDX6, PRDX1, PRDX2, PRDX5, PRDX3, PRDX4